Organism: Homo sapiens
Category: Metabolic

Description
Metabolites of Estrone are predicted with biotransformer.

Proteins
Cytochrome P450 1A2 (CYP1A2, P05177); Cytochrome P450 3A4 (CYP3A4, P08684)

Compounds and other labels in the diagram
Estrone; Liver

References
PMID 35536252, PMID 2575218, PMID 3755823, PMID 3462722, PMID 11181494, PMID 3460094, PMID 3267210

Pathway: Estrone Predicted Metabolism Pathway (SMP0174849)